Timm10b (MGI:MGI:1315196)
Organism: Mus musculus
Type: Gene Ontology causal activity model

Other statements:
- Timm10b (located in mitochondrion (part of brain)) [high throughput direct assay: PMID 14651853]
- Timm10b (located in mitochondrion (part of heart)) [high throughput direct assay: PMID 14651853]
- Timm10b (located in mitochondrion (part of liver)) [high throughput direct assay: PMID 14651853]
- Timm10b (located in mitochondrion (part of metanephros)) [high throughput direct assay: PMID 14651853]
- Timm10b (located in mitochondrion) [high throughput direct assay: PMID 18614015]